Relations of Homo sapiens IL16 in Comparative Toxicogenomics Database, through Pathway Commons
This database curates links between chemicals and genes. Its gene-to-gene pairs are inferred by rule, often only because both genes are linked to the same chemical, so the cited papers may not show a direct effect.

IL16 has its expression controlled by HRH2 [PMID 12235264]; HRH4 [PMID 12235264].
IL16 has its state changed by AKR1B10 [PMID 21187079, 30806763]; AKR1C3 [PMID 21187079, 30806763].
IL16 is affected by 1-Hydroxypyrene [PMID 31228248]; 2-tert-butylhydroquinone [PMID 30806763]; 3-Hydroxybenzo[a]pyrene [PMID 31228248]; Arsenic [PMID 25304211, 27838757]; CGP 52608 [PMID 28238834]; Dimaprit [PMID 12235264]; FR900359 [PMID 37730182]; N-acetyl-L-cysteine [PMID 26138014]; O-methyleugenol [PMID 32234424]; Phytolaccoside E [PMID 36460195]; S-(1,2-dichlorovinyl)-L-cysteine [PMID 35811015]; Thioperamide [PMID 12235264]; aflatoxin B1 [PMID 27153756]; all-trans-retinoic acid [PMID 33167477]; alpha-methylhistamine [PMID 12235264]; atrazine [PMID 22378314]; benzene [PMID 15929907]; benzo[a]pyrene [PMID 27901495]; bisphenol A [PMID 18180321, 27685785, 31601247, 32156529]; cadmium dichloride [PMID 26138014]; calcitriol [PMID 26485663]; cimetidine [PMID 12235264]; cinnamaldehyde [PMID 23624239, 30806763]; clobenpropit [PMID 12235264]; ethanol [PMID 26733986].
IL16 is affected by eugenol [PMID 23624239, 30806763]; farnesol [PMID 30806763]; gemcitabine [PMID 20531411]; geraniol [PMID 30806763]; histamine [PMID 12235264]; lead(0) [PMID 28903495]; lipopolysaccharide [PMID 35811015]; melphalan [PMID 22363485]; methotrexate [PMID 17400583]; methyl methanesulfonate [PMID 23649840]; methylisothiazolinone [PMID 30806763]; nickel atom [PMID 23624239, 25583101]; perfluorodecanoic acid [PMID 32916415]; perfluoroundecanoic acid [PMID 32916415]; silicon dioxide [PMID 25351596, 25895662]; sodium arsenite [PMID 24516582, 29361514, 37682722]; sodium dodecyl sulfate [PMID 30806763]; titanium dioxide [PMID 19695317]; urethane [PMID 28818685]; valproic acid [PMID 29154799].
IL16 is in a complex with RORA.